Organism: Homo sapiens

Regulation collected from pathway and interaction resources:
REST (RE1-silencing transcription factor) represses transcription of [this gene product] [ENCODE-proximal, HOCOMOCO, JASPAR, TRRUST, DoRothEA confidence C; PMID 22765836]
Binding partners, no direction known: [this gene product] [DIP, HINT, IntAct; PMID 16537435, 24909990, 30140029, 30602789, 30602790, 33408403, 35140402, 35355020]

Intercellular roles and location: cell surface, extracellular, intracellular, ion channel, plasma membrane, plasma membrane transmembrane, receptor, transmembrane, transporter
NetPath pathways: Brain-derived neurotrophic factor (BDNF)

Target: GABRB3
Identifier: P28472
Protein name: Gamma-aminobutyric acid receptor subunit beta-3